# Protocadherin gamma-B5 (gene PCDHGB5, UniProt Q9Y5G0, HMDBP07926, locus 5q31); also called PCDH-gamma-B5

Organism: Homo sapiens
Location: Cell membrane; Single-pass type I membrane protein
General function: Involved in calcium ion binding
Specific function: Potential calcium-dependent cell-adhesion protein. May be involved in the establishment and maintenance of specific neuronal connections in the brain
Domains: Cadherin (PF00028), Cadherin_2 (PF08266)

## Associated metabolites
Calcium

## Gene Ontology
Component: cell part; membrane; plasma membrane
Function: ion binding; cation binding; metal ion binding; binding; calcium ion binding
Process: cellular process; cell adhesion; cell-cell adhesion; homophilic cell adhesion

## References
PMID 15489334, PMID 10380929